RCR2 (SGD:S000002410)
GO-CAM causal activity model. Organism: Saccharomyces cerevisiae S288C.

Annotated activities:
- RCR2 acts in vesicle-mediated transport [genetic interaction: PMID 17287526]
Other statements:
- RCR2 (located in cytoplasm) [high throughput direct assay: PMID 14562095]
- RCR2 (located in fungal-type vacuole membrane) [high throughput direct assay: PMID 26928762]
- RCR2 (located in fungal-type vacuole) [high throughput direct assay: PMID 14562095]
- RCR2 (located in vesicle) [direct assay: PMID 17287526]